Relations of Homo sapiens ZNF767P in Comparative Toxicogenomics Database, through Pathway Commons
Pathway Commons computed the links between genes from records about chemicals. Many just mean that two genes share a chemical or a treatment in the cited papers.

ZNF767P has its expression controlled by INS [PMID 28628672].
ZNF767P is affected by 3-isobutyl-1-methyl-7H-xanthine [PMID 28628672]; CH-223191 [PMID 29704546]; N,N-diethyl-m-toluamide [PMID 28991164]; benzo[a]pyrene [PMID 27901495]; bisphenol F [PMID 28628672]; cisplatin [PMID 27594783]; dexamethasone [PMID 28628672]; doxorubicin [PMID 29803840]; ethyl methanesulfonate [PMID 23649840]; fipronil [PMID 28991164]; formaldehyde [PMID 23649840]; indometacin [PMID 28628672]; leflunomide [PMID 28988120]; methyl methanesulfonate [PMID 23649840]; paracetamol [PMID 26690555]; sunitinib [PMID 31533062].